A human disease entry

Genes
- GPR88 (G protein-coupled receptor 88)

This disease is Chorea, childhood-onset, with psychomotor retardation.
KEGG disease H02367
Category: Nervous system disease

Chorea, childhood-onset, with psychomotor retardation (COCPMR) is a familial developmental disorder characterized by chorea, marked speech delay, and learning difficulties. Mutations in GPR88 are associated with COCPMR.

Classification
- Human diseases in ICD-11 classification > 08 Diseases of the nervous system > Movement disorders > 8A01  Choreiform disorders

Cross-references
- ICD-11: 8A01.Y
- MeSH: D002819
- OMIM: 616939

References
- Alkufri F et al. Deleterious mutation in GPR88 is associated with chorea, speech delay, and learning disabilities. Neurol Genet 2:e64 (2016) doi:10.1212/NXG.0000000000000064
- Quintana A et al. Lack of GPR88 enhances medium spiny neuron activity and alters motor- and cue-dependent behaviors. Nat Neurosci 15:1547-55 (2012) doi:10.1038/nn.3239
